gluconeogenesis I

Source: MetaCyc pathway diagram

Processes:
1. NAD+ + (S)-malate <=> H+ + oxaloacetate + NADH
   catalysed by: malate dehydrogenase; malate dehydrogenase [mitochondrion]; Mdh; mitochondrial malate dehydrogenase [mitochondrial matrix]; malate dehydrogenase (NAD) [chloroplast]; malate dehydrogenase (NAD); cytosolic malate dehydrogenase
2. ATP + oxaloacetate => phosphoenolpyruvate + CO2 + ADP
   catalysed by: Pck (needs or is activated by Mg2+, Ca2+) (inhibited by ATP, phosphoenolpyruvate); phosphoenolpyruvate carboxykinase (ATP)
3. NADP+ + (S)-malate => NADPH + pyruvate + CO2
   catalysed by: Me1; MaeB (needs or is activated by acetyl phosphate, glu, asp, Mg2+, Mn2+, β-D-glucose 6-phosphate, K+, ammonium) (inhibited by Zn2+, NADH, fumarate, oxaloacetate, acetyl-CoA, cyclic-AMP, NADP+)
4. NAD+ + (S)-malate => CO2 + pyruvate + NADH
   catalysed by: (S)-malate dehydrogenase (NAD+, pyruvate-forming) (malic enzyme large subunit, malic enzyme small subunit); NAD-dependent malic enzyme, mitochondrial; malic enzyme (NAD) [mitochondrion]; NAD+-dependent malic enzyme, mitochondrial (needs or is activated by Mg2+ [mitochondrial matrix], Mn2+ [mitochondrial matrix], fumarate [mitochondrial matrix], oxalate [mitochondrial matrix]) (inhibited by 5,5'-dithio-bis-2-nitrobenzoate [mitochondrial matrix], 4,4'-dithiodipyridine [mitochondrial matrix], Cd2+ [mitochondrial matrix], N-ethylmaleimide [mitochondrial matrix], diacetyl [mitochondrial matrix], diethylpyrocarbonate [mitochondrial matrix], oxalate [mitochondrial matrix]); MaeE; malic enzyme (NAD); MaeA (needs or is activated by Mn2+, asp) (inhibited by NAD+, oxaloacetate, coenzyme A, ATP, (S)-malate, acetyl-CoA); malic enzyme (NAD) [mitochondrion] (needs or is activated by Mn2+ [mitochondrion], acetyl-CoA [mitochondrion], coenzyme A [mitochondrion])
5. ATP + pyruvate + H2O => phosphate + phosphoenolpyruvate + AMP + 2 H+
   catalysed by: pyruvate, water dikinase; PpsA (needs or is activated by Mg2+) (inhibited by 2-oxoglutarate, phosphoenolpyruvate, oxalate, ADP, fluoride, AMP, p-hydroxymercuribenzoate, oxaloacetate)
6. phosphoenolpyruvate + H2O <=> 2-phospho-D-glycerate
   catalysed by: Eno (needs or is activated by Mg2+) (inhibited by fluoride); cytosolic enolase (needs or is activated by Mg2+) (inhibited by Ca2+, Ni2+, 2-phosphoglycolate, fluoride, diphosphate); plastidic enolase [chloroplast] (needs or is activated by Mg2+ [chloroplast]) (inhibited by fluoride [chloroplast], Ca2+ [chloroplast], diphosphate [chloroplast], 2-phosphoglycolate [chloroplast], Ni2+ [chloroplast]); MSE; Eno (needs or is activated by Mg2+) (inhibited by fluoride, phosphate); Eno; LOS2 [cytoplasm]; Eno (needs or is activated by Mg2+, Mn2+) (inhibited by citrate, D-threo-isocitrate); MBP-1; NSE; enolase; Hev b9; Eno (needs or is activated by Mg2+) (inhibited by acidulated phosphate fluoride, fluoride)
7. 2-phospho-D-glycerate <=> 3-phospho-D-glycerate
   catalysed by: 2,3-bisphosphoglycerate-independent phosphoglycerate mutase 1; iPGM (needs or is activated by Mg2+); PgmI; GpmM; cytosolic cofactor-independent phosphoglycerate mutase; phosphoglycerate mutase; cytoplasmic 2,3-bisphosphoglycerate-independent phosphoglycerate mutase; 2,3-bisphosphoglycerate-independent phosphoglycerate mutase 2; plastidic cofactor-independent phosphoglycerate mutase [plastid]; Pgm (needs or is activated by Co2+, Mg2+, Mn2+)
8. 3-phospho-D-glycerate + ATP <=> ADP + 13-DPG
   catalysed by: PRP 2; plastidic 3-phosphoglycerate kinase [chloroplast] (inhibited by ATP [chloroplast]); cytosolic 3-phosphoglycerate kinase (inhibited by ATP); Pgk; phosphoglycerate kinase; phosphoglycerate kinase 2
9. 13-DPG + NADH + H+ <=> phosphate + NAD+ + D-glyceraldehyde 3-phosphate
   catalysed by: Gap; glyceraldehyde 3-phosphate dehydrogenase (inhibited by Cu2+, Hg2+, iodoacetamide, p-chloromercuribenzoate); NAD-dependent glyceraldehyde-3-phosphate dehydrogenase [chloroplast]; glyceraldehyde 3-phosphate dehydrogenase; GapC (inhibited by β-D-fructose 1,6-bisphosphate, NADH, AMP, ADP, phosphoenolpyruvate, cyclic-AMP, ATP); GapA (needs or is activated by arsenate) (inhibited by iodoacetate); GAPDH; GAPDH (inhibited by 2,3-diphospho-D-glycerate, NADH); Gap (inhibited by arsenate, L-glyceraldehyde 3-phosphate, D-glyceraldehyde 3-phosphate); testis-specific glyceraldehyde-3-phosphate dehydrogenase; GapA; glyceraldehyde-3-phosphate dehydrogenase
10. DHAP <=> D-glyceraldehyde 3-phosphate
   catalysed by: TIM; Pgk; TpiA; cTPI (inhibited by iodoacetate, p-hydroxymercuribenzoate, arsenate, copper sulfate, 2-phosphoglycolate); At3g55440 (inhibited by GSSG); cytosolic triose phosphate isomerase (inhibited by 2,3-diphospho-D-glycerate, β-D-glucose 6-phosphate, succinate, 2-phosphoglycolate, ATP, chloroacetol-phosphate, citrate, phosphoenolpyruvate, F6P, 2-phospho-D-glycerate, β-D-fructose 1,6-bisphosphate, α-D-glucopyranose 1-phosphate, 3-phospho-D-glycerate); TpiA (inhibited by 2-phosphoglycolate); cpTPI [chloroplast] (inhibited by p-hydroxymercuribenzoate [chloroplast], iodoacetate [chloroplast], 2-phospho-D-glycerate [chloroplast], arsenate [chloroplast], copper sulfate [chloroplast])
11. DHAP + D-glyceraldehyde 3-phosphate <=> β-D-fructose 1,6-bisphosphate
   catalysed by: Fba (inhibited by EDTA); D-fructose 1,6-bisphosphate aldolase; cytosolic fructose-bisphosphate aldolase; fructose-bisphosphate aldolase A; chloroplastic fructose-bisphosphate aldolase [chloroplast]; FbaA (needs or is activated by K+, Zn2+, ammonium) (inhibited by Ni2+, EDTA); fructose-bisphosphate aldolase; fructose-bisphosphate aldolase B; Fba; Fba (needs or is activated by citrate); cytosolic fructose-1,6-biphosphate aldolase (needs or is activated by D-ribose 5-phosphate) (inhibited by phosphoenolpyruvate, L-dehydro-ascorbate, D-gluconate 6-phosphate); FbaB; cytosolic fructose-1,6-bisphosphate aldolase (inhibited by ADP, D-ribose 5-phosphate, AMP, ATP); fructose-1,6-biphosphate aldolase; FbaA; fructose-bisphosphate aldolase C; FbaB (needs or is activated by citrate) (inhibited by borohydride); 6-deoxy-5-ketofructose 1-phosphate synthase; fructose-1,6-phosphate aldolase (inhibited by DHAP)
12. H2O + β-D-fructose 1,6-bisphosphate => F6P + phosphate
   catalysed by: GlpX (needs or is activated by Mn2+, phosphoenolpyruvate) (inhibited by Li+, ADP, phosphate); fructose-1,6-bisphosphatase 2; fructose-1,6-bisphosphatase 1; D-fructose 1,6-bisphosphatase class 2/sedoheptulose 1,7-bisphosphatase (inhibited by AMP); PhoA; YggF (needs or is activated by L-dithiothreitol, Mn2+) (inhibited by ATP, Li+, potassium chloride, phosphate); Fbp; FBPase [chloroplast stroma]; Fbp (needs or is activated by citrate, Mg2+, phosphoenolpyruvate, sulfate) (inhibited by AMP, phosphoenolpyruvate, β-D-glucose 6-phosphate, β-D-fructose 2,6-bisphosphate); fructose-1,6-bisphosphatase [cytoplasm]; YbhA
13. F6P <=> D-glucopyranose 6-phosphate
   catalysed by: glucose-6-phosphate isomerase; Pgi (inhibited by D-gluconate 6-phosphate); Pgi; PHI [amyloplast] (inhibited by Ni2+ [amyloplast], Zn2+ [amyloplast], Cd2+ [amyloplast], D-ribose 5-phosphate [amyloplast], Sr2+ [amyloplast], D-gluconate 6-phosphate [amyloplast], D-ribulose 5-phosphate [amyloplast], Hg2+ [amyloplast]); FruI; cytosolic glucose-6-phosphate isomerase [cytoplasm]; Pgi (inhibited by phosphoenolpyruvate, D-gluconate 6-phosphate); SA-36; PgiA (inhibited by β-D-fructofuranose 1-phosphate, α-D-mannopyranose 6-phosphate, β-D-fructose 1,6-bisphosphate); plastidic phosphoglucose isomerase [plastid]

Identifier: GLUCONEO-PWY
